MNXR183143: ATP-dependent ferredoxin:protochlorophyllide-a 7,8-oxidoreductase

Reaction: chlorophyllide a + an oxidized ferredoxin [iron-sulfur] cluster + 2 ADP + 2 phosphate = a reduced ferredoxin [iron-sulfur] cluster + 2 ATP + Protochlorophyllide + 2 H2O
Not balanced or not checked.
Compounds:
- chlorophyllide a (MNXM1108183; chebi:16900), C35H34MgN4O5, charge 0, SMILES C=CC1=C2C=C3C(C)=C(CC)C4=[N+]3[Mg-2]35N2C(=C1C)C=C1[C@@H](C)[C@H](CCC(=O)O)C(=[N+]13)C1=C2C(=C(C)C(=C4)N25)C(=O)[C@@H]1C(=O)OC
- an oxidized ferredoxin [iron-sulfur] cluster (MNXM178; metacycM:Oxidized-ferredoxins), Fe2S2*8, charge 2, SMILES [*][*][Fe+3]1([*][*])[S-2][Fe+3]([*][*])([*][*])[S-2]1
- ADP (MNXM40333; chebi:456216), C10H12N5O10P2, charge -3, SMILES NC1=NC=NC2=C1N=CN2[C@@H]1O[C@H](COP(=O)([O-])OP(=O)([O-])[O-])[C@@H](O)[C@H]1O
- phosphate (MNXM9; chebi:43474), HO4P, charge -2, SMILES [H]OP(=O)([O-])[O-]
- a reduced ferredoxin [iron-sulfur] cluster (MNXM169; metacycM:Reduced-ferredoxins), Fe2S2*8, charge 1, SMILES [*][*][Fe+2]1([*][*])[S-2][Fe+3]([*][*])([*][*])[S-2]1
- ATP (MNXM3; chebi:30616), C10H12N5O13P3, charge -4, SMILES NC1=NC=NC2=C1N=CN2[C@@H]1O[C@H](COP(=O)([O-])OP(=O)([O-])OP(=O)([O-])[O-])[C@@H](O)[C@H]1O
- Protochlorophyllide (MNXM738917; seedM:cpd01845), C35H31MgN4O5, charge -1, SMILES C=CC1=C(C)/C2=C/C3=N/C(=C4\C5=C(C(=O)[C@@H]4C(=O)OC)C(C)=C4/C=C6\N=C(/C=C/1N2[Mg]N45)C(C)=C6CC)C(CCC(=O)[O-])=C3C
- H2O (WATER; mnx:WATER), H2O, charge 0, SMILES [H]O[H]

The same reaction in each source database:
- ModelSEED rxn39679 (ATP-dependent ferredoxin:protochlorophyllide-a 7,8-oxidoreductase): 2 ADP + 2 Phosphate + Chlorophyllide + Oxidizedferredoxin = 2 H2O + 2 ATP + Protochlorophyllide + Reducedferredoxin
